GPR132 (Homo sapiens): relations recorded in Comparative Toxicogenomics Database
Pathway Commons computed the links between genes from records about chemicals. Many just mean that two genes share a chemical or a treatment in the cited papers.

GPR132 has its expression controlled by TGFB1 [PMID 30165855].
GPR132 is affected by (-)-demecolcine [PMID 23649840]; 17beta-estradiol [PMID 30165855, 31614463]; 5-fluorouracil [PMID 16584549]; S-(1,2-dichlorovinyl)-L-cysteine [PMID 35811015]; Vincristine [PMID 23649840]; aflatoxin B1 [PMID 30157460]; all-trans-retinoic acid [PMID 33167477]; aristolochic acid A [PMID 33212167]; benzene [PMID 21147609]; benzo[a]pyrene [PMID 27901495]; bisphenol A [PMID 25181051, 25594700, 31715268]; butanal [PMID 26079696]; cisplatin [PMID 27594783]; disodium selenite [PMID 18175754]; ethyl methanesulfonate [PMID 23649840]; formaldehyde [PMID 23649840]; gold molecular entity [PMID 34973136]; lead diacetate [PMID 22839698]; lipopolysaccharide [PMID 35811015]; methyl methanesulfonate [PMID 23649840]; nickel atom [PMID 23195993]; silicon dioxide [PMID 25895662]; sodium arsenite [PMID 17879257]; valproic acid [PMID 29154799]; zinc protoporphyrin [PMID 22839698].